Organism: Streptococcus thermophilus (strain ATCC BAA-250 / LMG 18311)

Member: Glucose-6-phosphate isomerase, gene pgi (stu0194), UniProt Q8VVB7, EC 5.3.1.9
  alpha-D-glucose 6-phosphate = beta-D-fructose 6-phosphate [RHEA:11816]
  Location: Cytoplasm
  Function: Catalyzes the reversible isomerization of glucose-6-phosphate to fructose-6-phosphate.
  Evidence for the pathway: by sequence model
Member: Triosephosphate isomerase, gene tpiA (stu0488), UniProt Q8VVC1, EC 5.3.1.1
  D-glyceraldehyde 3-phosphate = dihydroxyacetone phosphate [RHEA:18585]
  Location: Cytoplasm
  Evidence for the pathway: by sequence model

Pathway: gluconeogenesis (carbohydrate biosynthesis) in Streptococcus thermophilus (strain ATCC BAA-250 / LMG 18311).
